Alpha4 beta1 integrin signaling events

Organism: Homo sapiens
Source: NCI-Nature Pathway Interaction Database integrin_a4b1_pathway

Outcomes:
- lamellipodium assembly: inhibited by: ARF6/GDP {inactive, form 1}
- lamellipodium assembly: activated by: RAC1/GTP {active, form 1}
- actin cytoskeleton organization: activated by: alpha4/beta1 Integrin/VCAM1/ABI1
- cell adhesion: activated by: alpha4/beta1 Integrin/Thrombospondin-2
- cell adhesion: activated by: JAM-L (dimer)
- cell adhesion: activated by: alpha4/beta1 Integrin/ADAM28
- cell adhesion: activated by: alpha4/beta1 Integrin/VCAM1/Paxillin/Talin
- cell adhesion: activated by: alpha4/beta1 Integrin/Thrombospondin
- cell adhesion: activated by: alpha4/beta1 Integrin/JAM-B
- cell adhesion: activated by: alpha4/beta1 Integrin/vWF
- cell adhesion: activated by: alpha4/beta1 Integrin/Osteopontin
- myosin II filament assembly: activated by: alpha4/beta1 Integrin/Fibronectin/MYHC2A
- cell migration: activated by: CDC42/GTP {active}
- cell migration: activated by: alpha4/beta1 Integrin/Midkine
- cell migration: activated by: alpha4/beta1 Integrin/Osteopontin

Steps (the source gives no order; links and order are inferred where one step's product is used by another):

Step 1: Complex assembly
VCAM1 [integral to membrane] + alpha4/beta1 Integrin [integral to membrane] + Thrombospondin [extracellular region] → VCAM1 [integral to membrane] + alpha4/beta1 Integrin/Thrombospondin [integral to membrane]
Where:
  alpha4/beta1 Integrin = complex of beta1 integrin (ITGB1), alpha4 Integrin (ITGA4)
  Thrombospondin = complex of 3 TSP1 (THBS1)
  alpha4/beta1 Integrin/Thrombospondin = complex of beta1 integrin (ITGB1), 3 TSP1 (THBS1), alpha4 Integrin (ITGA4)
PMID: 11980922
Leads to: step 2, step 8, cell adhesion

Step 2: Complex assembly
VCAM1 + alpha4/beta1 Integrin → alpha4/beta1 Integrin/VCAM1
Compartment: integral to membrane
Where:
  alpha4/beta1 Integrin/VCAM1 = complex of beta1 integrin (ITGB1), alpha4 Integrin (ITGA4), VCAM1
PMID: 12021259, 1689216, 8534485, 7583006, 20005136, 10627468, 17513731, 16670268, 1377605, 19134480, 7691827, 1370496
Leads to: step 3, step 4

Step 3
Src {inactive, O4'-phospho-L-tyrosine at 529} → Src {active, O4'-phospho-L-tyrosine at 419} [cell leading edge]
Catalyst: alpha4/beta1 Integrin/VCAM1 [integral to membrane] | LRP (PTPRA) {active}
PMID: 11238661, 16227616
Leads to: step 12

Step 4: Complex assembly
paxillin (PXN) + alpha4/beta1 Integrin/VCAM1 [integral to membrane] → alpha4/beta1 Integrin/VCAM1/Paxillin [integral to membrane]
Where:
  alpha4/beta1 Integrin/VCAM1/Paxillin = complex of beta1 integrin (ITGB1), paxillin (PXN), alpha4 Integrin (ITGA4), VCAM1
PMID: 16365170
Leads to: step 5, step 6, step 7

Step 5: Complex assembly
alpha4/beta1 Integrin/VCAM1/Paxillin [integral to membrane] + Talin (TLN1) → alpha4/beta1 Integrin/VCAM1/Paxillin/Talin [integral to membrane]
Where:
  alpha4/beta1 Integrin/VCAM1/Paxillin/Talin = complex of beta1 integrin (ITGB1), Talin (TLN1), paxillin (PXN), alpha4 Integrin (ITGA4), VCAM1
PMID: 16365170
Leads to: cell adhesion

Step 6: Transport with reaction
FAK (PTK2) [cytoplasm] → FAK (PTK2) {active, O4'-phospho-L-tyrosine at 397} [plasma membrane]
Catalyst: alpha4/beta1 Integrin/VCAM1/Paxillin [integral to membrane]
PMID: 8634433, 7532550, 12794117

Step 7
Pyk2 (PTK2B) → Pyk2 (PTK2B) {active}
Catalyst: alpha4/beta1 Integrin/VCAM1/Paxillin [integral to membrane]
PMID: 12589802, 12794117

Step 8: Complex assembly
VCAM1 [integral to membrane] + alpha4/beta1 Integrin [cell leading edge] → alpha4/beta1 Integrin/VCAM1 [cell leading edge]
PMID: 21173240, 16227616
Leads to: step 9

Step 9: Complex assembly
alpha4/beta1 Integrin/VCAM1 [cell leading edge] + ABI1 → alpha4/beta1 Integrin/VCAM1/ABI1 [cell leading edge]
Where:
  alpha4/beta1 Integrin/VCAM1/ABI1 = complex of beta1 integrin (ITGB1), alpha4 Integrin (ITGA4), VCAM1, ABI1
PMID: 21173240
Leads to: actin cytoskeleton organization

Step 10: Complex assembly
alpha4/beta1 Integrin [cell leading edge] + Fibronectin [extracellular matrix] → alpha4/beta1 Integrin/Fibronectin {form 2} [cell leading edge]
Where:
  Fibronectin = complex of 2 Fibronectin (FN1)
  alpha4/beta1 Integrin/Fibronectin {form 2} = complex of beta1 integrin (ITGB1), 2 Fibronectin (FN1), alpha4 Integrin (ITGA4)
PMID: 11839764, 16227616
Leads to: step 15, step 18, step 11

Step 11
Src {inactive, O4'-phospho-L-tyrosine at 529} → Src {active, O4'-phospho-L-tyrosine at 419} [cell leading edge]
Catalyst: alpha4/beta1 Integrin/Fibronectin {form 2} [cell leading edge] | LRP (PTPRA) {active}
PMID: 10228160, 11238661, 16227616
Leads to: step 12

Step 12
p130CAS (BCAR1) → p130CAS (BCAR1) {O4'-phospho-L-tyrosine}
Catalyst: Src {active, O4'-phospho-L-tyrosine at 419} [cell leading edge]
PMID: 16227616
Leads to: step 13

Step 13: Complex assembly
DOCK1 + p130CAS (BCAR1) {O4'-phospho-L-tyrosine} + Crk [cytoplasm] → p130CAS/Crk/Dock1 [cell leading edge]
Where:
  p130CAS/Crk/Dock1 = complex of Crk, DOCK1 {active}, p130CAS (BCAR1) {O4'-phospho-L-tyrosine}
PMID: 16227616
Leads to: step 14

Step 14
RAC1/GDP {inactive, form 1} + GTP → GDP + RAC1/GTP {active, form 1} [cell leading edge]
Catalyst: p130CAS/Crk/Dock1 [cell leading edge]
Where:
  RAC1/GDP {inactive, form 1} = complex of Rac1, GDP
  RAC1/GTP {active, form 1} = complex of Rac1, GTP
PMID: 16227616
Leads to: lamellipodium assembly

Step 15
alpha4/beta1 Integrin/Fibronectin {form 2} → alpha4/beta1 Integrin/Fibronectin {form 3}
Compartment: cell leading edge
Where:
  alpha4/beta1 Integrin/Fibronectin {form 3} = complex of beta1 integrin (ITGB1), alpha4 Integrin (ITGA4) {O-phospho-L-serine at 1011}, 2 Fibronectin (FN1)
PMID: 19401330
Leads to: step 16

Step 16: Complex assembly
alpha4/beta1 Integrin/Fibronectin {form 3} [cell leading edge] + YWHAZ (dimer) + paxillin (PXN) [cytoplasm] → alpha4/beta1 Integrin/Fibronectin/Paxillin/YWHAZ (dimer) [cell leading edge]
Where:
  YWHAZ (dimer) = complex of 2 YWHAZ
  alpha4/beta1 Integrin/Fibronectin/Paxillin/YWHAZ (dimer) = complex of beta1 integrin (ITGB1), paxillin (PXN), alpha4 Integrin (ITGA4) {O-phospho-L-serine at 1011}, 2 Fibronectin (FN1), 2 YWHAZ
PMID: 19401330
Leads to: step 17

Step 17
GTP + CDC42/GDP {inactive} → GDP + CDC42/GTP {active} [cell leading edge]
Catalyst: alpha4/beta1 Integrin/Fibronectin/Paxillin/YWHAZ (dimer) [cell leading edge]
Where:
  CDC42/GDP {inactive} = complex of CDC42, GDP
  CDC42/GTP {active} = complex of CDC42, GTP
PMID: 19401330
Leads to: cell migration

Step 18
Type I PKA → Type I PKA {active} [cell leading edge]
Catalyst: cAMP | alpha4/beta1 Integrin/Fibronectin {form 2} [cell leading edge]
Where:
  Type I PKA = complex of PRKAR1A, PRKACA, PRKAR1B, PRKACB
  Type I PKA {active} = complex of PRKAR1A, PRKACA, PRKAR1B, PRKACB
PMID: 17369818, 18784251
Leads to: step 26

Step 19: Complex assembly
alpha4/beta1 Integrin [trailing edge] + Fibronectin [extracellular matrix] → alpha4/beta1 Integrin/Fibronectin {form 2} [trailing edge]
PMID: 11839764, 16227616
Leads to: step 20

Step 20: Complex assembly
alpha4/beta1 Integrin/Fibronectin {form 2} [trailing edge] + paxillin (PXN) [cytoplasm] → alpha4/beta1 Integrin/Fibronectin/Paxillin {form 2} [trailing edge]
Where:
  alpha4/beta1 Integrin/Fibronectin/Paxillin {form 2} = complex of alpha4/beta1 Integrin, paxillin (PXN), 2 Fibronectin (FN1)
PMID: 10781578, 11919182, 11533025, 12913113, 10604475, 20097761
Leads to: step 21

Step 21: Complex assembly
alpha4/beta1 Integrin/Fibronectin/Paxillin {form 2} [trailing edge] + GIT1 {active} [cytoplasm] → alpha4/beta1 Integrin/Fibronectin/Paxillin/GIT1 [trailing edge]
Where:
  alpha4/beta1 Integrin/Fibronectin/Paxillin/GIT1 = complex of GIT1 {active}, alpha4/beta1 Integrin, paxillin (PXN), 2 Fibronectin (FN1)
PMID: 12913113, 15793570
Leads to: step 22

Step 22
ARF6/GTP {active} [trailing edge] → ARF6/GDP {inactive, form 1} [trailing edge] + Phosphate
Catalyst: alpha4/beta1 Integrin/Fibronectin/Paxillin/GIT1 [trailing edge]
Where:
  ARF6/GTP {active} = complex of GTP, ARF6
  ARF6/GDP {inactive, form 1} = complex of Arf6, GDP
PMID: 12913113, 15793570
Leads to: lamellipodium assembly

Step 23: Complex assembly
alpha4/beta1 Integrin [integral to membrane] + Fibronectin [extracellular matrix] → alpha4/beta1 Integrin/Fibronectin {form 2} [integral to membrane]
PMID: 1689216, 7927493, 3546305, 9758701, 11839764, 7691827, 20005136
Leads to: step 24, step 25

Step 24: Complex assembly
MYHC2A (MYH2) + alpha4/beta1 Integrin/Fibronectin {form 2} [integral to membrane] → alpha4/beta1 Integrin/Fibronectin/MYHC2A [integral to membrane]
Where:
  alpha4/beta1 Integrin/Fibronectin/MYHC2A = complex of beta1 integrin (ITGB1), MYHC2A (MYH2), 2 Fibronectin (FN1), alpha4 Integrin (ITGA4)
PMID: 21224395
Leads to: myosin II filament assembly

Step 25: Complex assembly
paxillin (PXN) + alpha4/beta1 Integrin/Fibronectin {form 2} [integral to membrane] → alpha4/beta1 Integrin/Fibronectin/Paxillin {form 1} [integral to membrane]
Where:
  alpha4/beta1 Integrin/Fibronectin/Paxillin {form 1} = complex of beta1 integrin (ITGB1), paxillin (PXN), 2 Fibronectin (FN1), alpha4 Integrin (ITGA4)
PMID: 15242880, 10781578, 10604475
Leads to: step 26

Step 26: Complex assembly
alpha4/beta1 Integrin/Fibronectin/Paxillin {form 1} [integral to membrane] → alpha4/beta1 Integrin/Fibronectin {form 1} [cell leading edge] + paxillin (PXN) [plasma membrane]
Catalyst: Type I PKA {active} [cell leading edge]
Where:
  alpha4/beta1 Integrin/Fibronectin {form 1} = complex of beta1 integrin (ITGB1), alpha4 Integrin (ITGA4) {O-phospho-L-serine at 1021}, 2 Fibronectin (FN1)
PMID: 12837751, 11533025, 10604475, 15793570

Step 27: Complex assembly
2 JAM-L (JAML) → JAM-L (dimer)
Catalyst: alpha4/beta1 Integrin [integral to membrane]
Where:
  JAM-L (dimer) = complex of 2 JAM-L (JAML)
PMID: 19064666
Leads to: cell adhesion

Step 28: Complex assembly
alpha4/beta1 Integrin [integral to membrane] + JAM-B (JAM2) → alpha4/beta1 Integrin/JAM-B [integral to membrane]
Where:
  alpha4/beta1 Integrin/JAM-B = complex of beta1 integrin (ITGB1), JAM-B (JAM2), alpha4 Integrin (ITGA4)
PMID: 19740376
Leads to: cell adhesion

Step 29: Complex assembly
vWF + alpha4/beta1 Integrin [integral to membrane] → alpha4/beta1 Integrin/vWF [integral to membrane]
Where:
  alpha4/beta1 Integrin/vWF = complex of beta1 integrin (ITGB1), alpha4 Integrin (ITGA4), vWF
PMID: 10816592, 9079671
Leads to: cell adhesion

Step 30: Complex assembly
alpha4/beta1 Integrin [integral to membrane] + Thrombospondin [extracellular region] → alpha4/beta1 Integrin/Thrombospondin [integral to membrane]
PMID: 11980922, 8100842
Leads to: cell adhesion

Step 31: Complex assembly
alpha4/beta1 Integrin [integral to membrane] + Osteopontin (SPP1) → alpha4/beta1 Integrin/Osteopontin [integral to membrane]
Where:
  alpha4/beta1 Integrin/Osteopontin = complex of beta1 integrin (ITGB1), Osteopontin (SPP1), alpha4 Integrin (ITGA4)
PMID: 11513858, 9547293, 12865407, 11278897
Leads to: cell adhesion, cell migration

Step 32: Complex assembly
Thrombospondin-2 [extracellular region] + alpha4/beta1 Integrin [integral to membrane] → alpha4/beta1 Integrin/Thrombospondin-2 [integral to membrane]
Where:
  Thrombospondin-2 = complex of 3 TSP2 (THBS2)
  alpha4/beta1 Integrin/Thrombospondin-2 = complex of beta1 integrin (ITGB1), 3 TSP2 (THBS2), alpha4 Integrin (ITGA4)
PMID: 11980922
Leads to: cell adhesion

Step 33: Complex assembly
alpha4/beta1 Integrin [integral to membrane] + Midkine (MDK) → alpha4/beta1 Integrin/Midkine [integral to membrane]
Where:
  alpha4/beta1 Integrin/Midkine = complex of beta1 integrin (ITGB1), Midkine (MDK), alpha4 Integrin (ITGA4)
PMID: 15466886
Leads to: cell migration

Step 34: Complex assembly
alpha4/beta1 Integrin [integral to membrane] + ADAM28 → alpha4/beta1 Integrin/ADAM28 [integral to membrane]
Where:
  alpha4/beta1 Integrin/ADAM28 = complex of beta1 integrin (ITGB1), alpha4 Integrin (ITGA4), ADAM28
PMID: 12667064, 21332445, 15504110, 11724793
Leads to: cell adhesion

Step 35: Complex assembly
alpha4/beta1 Integrin [integral to membrane] + EWI2 (IGSF8) → alpha4/beta1 Integrin/EWI2 [integral to membrane]
Where:
  alpha4/beta1 Integrin/EWI2 = complex of beta1 integrin (ITGB1), EWI2, alpha4 Integrin (ITGA4)
PMID: 15070678

Step 36: Complex assembly
alpha4/beta1 Integrin [integral to membrane] + CD14 → alpha4/beta1 Integrin/CD14 [integral to membrane]
Where:
  alpha4/beta1 Integrin/CD14 = complex of beta1 integrin (ITGB1), CD14, alpha4 Integrin (ITGA4)
PMID: 17274987

Step 37: Complex assembly
CD81 + alpha4/beta1 Integrin [integral to membrane] → alpha4/beta1 Integrin/CD81 [integral to membrane]
Where:
  alpha4/beta1 Integrin/CD81 = complex of beta1 integrin (ITGB1), CD81, alpha4 Integrin (ITGA4)
PMID: 8757325

Members (34): ABI1, ADAM28, ARF6, BCAR1, CD14, CD81, CDC42, CRK, DOCK1, FN1, GIT1, IGSF8, ITGA4, ITGB1, JAM2, JAML, MDK, MYH2, PRKACA, PRKACB, PRKAR1A, PRKAR1B, PTK2, PTK2B, PTPRA, PXN, RAC1, SPP1, SRC, THBS1, THBS2, TLN1, VCAM1, YWHAZ